EC 3.5.1.93: glutaryl-7-aminocephalosporanic-acid acylase (BRENDA) (part 5 of 8)
Reaction: (7R)-7-(4-carboxybutanamido)cephalosporanate + H2O = (7R)-7-aminocephalosporanate + Glutarate

Variants (continued):
- proton-producing enzyme cephalosporin C acylase (CCA) is covalently bound on an epoxy-activated porous support. The microenvironmental pH change in immobilized CCA during the reaction is detected using pH-sensitive fluorescein labeling (pH-sensitive fluorescein molecule co-immobilized on the carrier). The high catalytic velocity of the initial stage of conversion results in a sharp intraparticle pH gradient, which is likely the key factor relating to low operational stability. Mass transfer in the immobilized CCA is relatively severe during CPC hydrolysis. Reducing the intraparticle pH gradient, i.e. diminishing the diffusion limitation, is important for the catalysis of CCA. Accordingly, another strategy for a two-stage catalytic process is developed to reduce the reaction rate of stage I at a low temperature to preserve enzymatic activity and to shorten the duration of catalysis at a high reaction temperature in stage II. The reaction using the two-stage catalytic process (10-37°C shift at 30 min) shows significantly improved stability compared with that of the single-temperature reaction at 37°C (29 batches versus five batches, respectively) and a shorter catalytic period than the reaction at 10°C (40 min versus 70 min, respectively); Pseudomonas sp. [Luo 2017]
- substitution of the first residue of the beta-subunit, Ser, results in a complete loss of enzyme activity, and substitution of the last residue of the spacer, Gly, leads to an inactive and unprocessed precursor; Pseudomonas sp. 130 [Li 1999]
- the enzyme is mutated by PCR method to add a 3G3K tag to the C-terminal of the beta-subunit, the wild-type and mutated enzyme have nearly equal specific activity. The mutant enzyme has a 20% higher expressed activity than its wild-type counterpart. Immobilization of mutated and wild-type enzyme on glyoxyl agarose support via surface lysine or the poly-lysine tag, respectively; Pseudomonas sp. [Luo 2014]
- the purified recombinant His-tagged enzyme is immobilized on different supports, i.e. an epoxy-activated support LX1000-EPC4 (EP) or its derivatives, EP-polyethyleneimine (EP-PEI) and EP-ethylenediamine (EP-EDA) with cationic groups on the surface, validation and optimization. The CCA immobilized on EP-PEI has the best stability and its activity declines very slowly at 45°C. The enzyme immobilized on the cationic support EP-EDA has a half-life of 100 min at 45°C and pH 8.0, a value much lower than on EP-PEI. Stabilization factors of enzyme immobilized on EP-PEI and EP-EDA are 35.6fold and 5.5fold, respectively. The Km values of CCA immobilized on EP-PEI and EP-EDA are even lower than that of the free enzyme, indicating that a higher substrate affinity is obtained after the immobilization on the cationic supports. The reusability of the EP-PEI support significantly reduces the cost of the biocatalyst preparation; Pseudomonas sp. [Wei 2015]
- the recombinant enzyme is immobilized, microenvironment with an acidic pH (about pH 6-7) during the catalysis of cephalosporin C with the immobilized enzyme. The immobilization efficiency is increased when the enzyme is immobilized in the presence of inhibitors sodium acetate and sodium bicarbobate. And the immobilized enzyme, in the presence of inhibitors, has a higher thermostability than the control at 50°C; Pseudomonas sp. SE83 [Luo 2018]
- three-dimensional structure model of the wild-type enzyme for semi-rational determination of mutation residues, overview; Pseudomonas sp. [Wang 2012]
- A215E (Vmax/Km for cephalosporin C is 1.2fold lower than wild-type value, Vmax/Km for glutaryl-7-amino cephalosporanic acid is 7.6fold lower than wild-type value); Pseudomonas sp. [Pollegioni 2005]
- A215F (Vmax/Km for cephalosporin C is 2fold lower than wild-type value, Vmax/Km for glutaryl-7-amino cephalosporanic acid is 3.9fold lower than wild-type value); Pseudomonas sp. [Pollegioni 2005]
- A215L (Vmax/Km for cephalosporin C is 1.3fold higher than wild-type value, Vmax/Km for glutaryl-7-amino cephalosporanic acid is 4.2fold lower than wild-type value); Pseudomonas sp. [Pollegioni 2005]
- A215V (Vmax/Km for cephalosporin C is 1.5fold higher than wild-type value, Vmax/Km for glutaryl-7-amino cephalosporanic acid is 1.5fold lower than wild-type value); Pseudomonas sp. [Pollegioni 2005]
- A215Y (Vmax/Km for cephalosporin C is 4.3fold higher than wild-type value, Vmax/Km for glutaryl-7-amino cephalosporanic acid is 1.6fold lower than wild-type value); Pseudomonas sp. [Pollegioni 2005]
- A215Y/H296S (Vmax/Km for cephalosporin C is 1.2fold lower than wild-type value, Vmax/Km for glutaryl-7-amino cephalosporanic acid is 25.1fold lower than wild-type value); Pseudomonas sp. [Pollegioni 2005]
- A215Y/H296S/H309S (Vmax/Km for cephalosporin C is 3.5fold lower than wild-type value, Vmax/Km for glutaryl-7-amino cephalosporanic acid is 13.7fold lower than wild-type value); Pseudomonas sp. [Pollegioni 2005]
- A215Y/H309S (Vmax/Km for cephalosporin C is 3.8fold higher than wild-type value, Vmax/Km for glutaryl-7-amino cephalosporanic acid is 2.9fold higher than wild-type value); Pseudomonas sp. [Pollegioni 2005]
- A271F (118% of wild-type activity with glutaryl-7-aminocephalosporanic acid as substrate, 56.2% of wild-type activity with cephalosporin C as substrate); Pseudomonas sp. [Ishii 1995]
- A271L (104% of wild-type activity with glutaryl-7-aminocephalosporanic acid as substrate, 100% of wild-type activity with cephalosporin C as substrate); Pseudomonas sp. [Ishii 1995]
- A271Y (101% of wild-type activity with glutaryl-7-aminocephalosporanic acid as substrate, 122% of wild-type activity with cephalosporin C as substrate); Pseudomonas sp. [Ishii 1995]
- A675G (site-directed mutagenesis, the mutant shows 13% increased activity compared to the wild-type enzyme); Pseudomonas sp. [Wang 2012]
- A675G (the mutant exhibits 112.8% activity with cephalosporin C compared to the wild type enzyme); Pseudomonas sp. [Wang 2012]
- A675G (the mutant exhibits significantly enhanced specific enzymatic activity compared to the wild type enzyme (35% increase)); Pseudomonas sp. [Wang 2012]
- A677A (site-directed mutagenesis, the mutant shows highly decreased activity compared to the wild-type enzyme); Pseudomonas sp. [Wang 2012]
- A677F (site-directed mutagenesis, the mutant shows 24.6% decreased activity compared to the wild-type enzyme); Pseudomonas sp. [Wang 2012]
- C102S (mutant enzyme retains activity towards glutaryl-7-aminocephalosporanic acid and cephalosporin C); Pseudomonas sp. [Yamada 1996]
- C199S (mutant enzyme retains activity towards glutaryl-7-aminocephalosporanic acid and cephalosporin C); Pseudomonas sp. [Yamada 1996]
- C277S (mutant enzyme retains activity towards glutaryl-7-aminocephalosporanic acid and cephalosporin C); Pseudomonas sp. [Yamada 1996]
- C305S (mutant enzyme retains activity towards glutaryl-7-aminocephalosporanic acid and cephalosporin C. Expression in Escherichia coli is 2-3fold higher than that of the wild-type enzyme); Pseudomonas sp. [Yamada 1996]
- C391S (mutant enzyme retains activity towards glutaryl-7-aminocephalosporanic acid and cephalosporin C); Pseudomonas sp. [Yamada 1996]
- C471betaS (site-directed mutagenesis, mutant M3, mutation within the hydrophobic core regions of the alphabetabetaalpha structural motif); Pseudomonas sp. SE83 [Xu 2018]
- C471betaS/A114alphaS (site-directed mutagenesis, mutant M10, the mutant shows altered catalytic efficiency compared to wild-type); Pseudomonas sp. SE83 [Xu 2018]
- C471betaS/A114alphaS/A38betaS (site-directed mutagenesis, mutant M12); Pseudomonas sp. SE83 [Xu 2018]
- C471betaS/A114alphaS/A38betaS/L180betaF (site-directed mutagenesis, mutant M13, the mutant shows altered catalytic efficiency compared to wild-type); Pseudomonas sp. SE83 [Xu 2018]
- C471betaS/A38betaS/L154betaF (site-directed mutagenesis, mutant M14, the mutant shows altered catalytic efficiency compared to wild-type); Pseudomonas sp. SE83 [Xu 2018]
- C471betaS/A38betaS/L154betaF/L180betaF (site-directed mutagenesis, mutant M15, the mutant shows altered catalytic efficiency compared to wild-type); Pseudomonas sp. SE83 [Xu 2018]
- C47C471betaS/A38betaS (site-directed mutagenesis, mutant M11, the mutant shows altered catalytic efficiency compared to wild-type); Pseudomonas sp. SE83 [Xu 2018]
- C493S (mutant enzyme retains activity towards glutaryl-7-aminocephalosporanic acid and cephalosporin C); Pseudomonas sp. [Yamada 1996]
- C496S (mutant enzyme retains activity towards glutaryl-7-aminocephalosporanic acid and cephalosporin C); Pseudomonas sp. [Yamada 1996]
- C748S (mutant enzyme retains activity towards glutaryl-7-aminocephalosporanic acid and cephalosporin C); Pseudomonas sp. [Yamada 1996]
- D264A (no hydrolysis of glutaryl-7-aminocephalosporanic acid); Brevibacillus laterosporus [Yau 2006]
- D286betaA (beta-subunit mutant enzyme, KM-value is 1.1fold lower than the wild-type value, turnover-number is 1.03fold higher than the wild-type value. Half-life at 37°C is 53.9 h compared to 68.1 h for wild-type enzyme. Optimal pH is pH 9.0 compared to pH 7.0 for wild-type enzyme); Pseudomonas sp. [Zhang 2005]
- D416Y (Vmax/Km for cephalosporin C is 1.5fold higher than wild-type value, Vmax/Km for glutaryl-7-amino cephalosporanic acid is 5.2fold lower than wild-type value); Pseudomonas sp. [Pollegioni 2005]
- D416Y/H417Y (Vmax/Km for cephalosporin C is 5.3fold higher than wild-type value, Vmax/Km for glutaryl-7-amino cephalosporanic acid is 151fold lower than wild-type value); Pseudomonas sp. [Pollegioni 2005]
- D445G (kcat increased, turnover rate improved up to about 10fold compared to the glutaryl-7-aminocephalosporanic acid acylase activity of gamma-glutamyltranspeptidase); Bacillus subtilis [Suzuki 2010]
- E159D (the mutant is still active, but significantly retarded in the second autocleavage compared to the wild type enzyme); Pseudomonas sp. [Yin 2011]
- E423Y/E442Q/D445N (kcat/Km is increased, the catalytic efficiency improved up to 1000fold compared to the glutaryl-7-aminocephalosporanic acid acylase activity of gamma-glutamyltranspeptidase); Bacillus subtilis [Suzuki 2010]
- E455D (the ratio of turnover number to Km-value of the beta-subunit mutant enzyme is 4.5fold lower than the wild-type ratio); Pseudomonas sp. 130 [Mao 2004]
- E455L (the ratio of turnover number to Km-value of the beta-subunit mutant enzyme is 34fold lower than the wild-type ratio); Pseudomonas sp. 130 [Mao 2004]
- E455Q (the ratio of turnover number to Km-value of the beta-subunit mutant enzyme is 6.1fold lower than the wild-type ratio); Pseudomonas sp. 130 [Mao 2004]
- E89A/A215Y (Vmax/Km for cephalosporin C is 6fold lower than wild-type value, Vmax/Km for glutaryl-7-amino cephalosporanic acid is 25.2fold lower than wild-type value); Pseudomonas sp. [Pollegioni 2005]
- F177betaG (site-directed mutagenesis); Pseudomonas sp. SY-77-1 [Isogai 2015]
- F177betaG/M145alphaA (site-directed mutagenesis, mutant CAAC1, the mutant has an altered substrate binding site with increased affinity for binding of long acyl chains, it shows altered substrate specificity, lower enzymatic activity with cephalosporin but higher activity with aculeacin A, in comparison with the wild-type enzyme); Pseudomonas sp. SY-77-1 [Isogai 2015]
- F177betaG/M145alphaA (site-directed mutagenesis, mutant CAAC2, the mutant has an altered substrate binding site with increased affinity for binding of long acyl chains, it shows altered substrate specificity, lower enzymatic activity with cephalosporin but higher activity with aculeacin A, in comparison with the wild-type enzyme); Pseudomonas sp. SY-77-1 [Isogai 2015]
- F177betaG/M145alphaA/Y149alphaV (site-directed mutagenesis, mutant CAAC2, the mutant has an altered substrate binding site with increased affinity for binding of long acyl chains, it shows altered substrate specificity, lower enzymatic activity with cephalosporin but higher activity with aculeacin A, in comparison with the wild-type enzyme); Pseudomonas sp. SY-77-1 [Isogai 2015]
- F177H (beta-subunit mutant, 17.6% of the wild-type activity with glutaryl-7-aminocephalosporanic acid as substrate); Brevundimonas diminuta [Kim 2001b]
- F177H (beta-subunit mutant, activity with glutaryl-7-aminocephalosporanic acid is 17.6% of the wild-type activity, no activity with cephalosporin C); Brevundimonas diminuta [Oh 2003]
- F177P (beta-subunit mutant, no activity with glutaryl-7-aminocephalosporanic acid and cephalosporin C); Brevundimonas diminuta [Oh 2003]
- F177P (beta-subunit mutant, only partial intramolecular cleavage and no intermolecular cleavage in posttranslational modification, no activity with glutaryl-7-aminocephalosporanic acid); Brevundimonas diminuta [Kim 2001b]
- F177T (beta-subunit mutant, 4.3% of the wild-type activity with glutaryl-7-aminocephalosporanic acid as substrate. Only partial intermolecular cleavage in posttranslational modification); Brevundimonas diminuta [Kim 2001b]
- F177T (beta-subunit mutant, activity with glutaryl-7-aminocephalosporanic acid is 4.3% of the wild-type activity, no activity with cephalosporin C); Brevundimonas diminuta [Oh 2003]
- F229L (turnover number for adipyl-7-aminodesacetoxycephalosporanic acid is nealy identical to wild-type value, 1.8fold decrease in KM-value for adipyl-7-aminodesacetoxycephalosporanic acid, 1.4fold decrease in turnover number for glutaryl-7-aminocephalosporanic acid, 1.45fold increase in Km-value for glutaryl-7-aminocephalosporanic acid as compared to wild-type enzyme); Pseudomonas sp. [Otten 2002]
- F270M (Vmax/Km for cephalosporin C is 1.8fold higher than wild-type value, Vmax/Km for glutaryl-7-amino cephalosporanic acid is 1.7fold lower than wild-type value); Pseudomonas sp. [Pollegioni 2005]
- F375A (turnover number is 2.45fold lower than wild-type value, KM-value is 1.9fold lower than wild-type value, turnover number is 1.7fold lower than wild-type value, KM-value is 2.2fold higher than wild-type value); Pseudomonas sp. SY-77-1 [Sio 2003]
- F375C (turnover number is 1.1fold higher than wild-type value, KM-value is 5.9fold lower than wild-type value, turnover number is 1.7fold lower than wild-type value, KM-value is 1.2fold higher than wild-type value); Pseudomonas sp. SY-77-1 [Sio 2003]
- F375D (turnover number is 32.7fold lower than wild-type value, KM-value is 11fold higher than wild-type value, turnover number is 400fold lower than wild-type value, KM-value is 7fold higher than wild-type value); Pseudomonas sp. SY-77-1 [Sio 2003]
- F375E (turnover number is 6.1fold lower than wild-type value, KM-value is 12fold higher than wild-type value, turnover number is 500fold lower than wild-type value, KM-value is 6.7fold higher than wild-type value); Pseudomonas sp. SY-77-1 [Sio 2003]
- F375G (turnover number is 6.7fold lower than wild-type value, KM-value is 6.25fold lower than wild-type value, turnover number is 1.6fold lower than wild-type value, KM-value is 2.1fold higher than wild-type value); Pseudomonas sp. SY-77-1 [Sio 2003]
- F375H (turnover number is 2.4fold higher than wild-type value, KM-value is 1.1fold lower than wild-type value, turnover number is 3fold lower than wild-type value, KM-value is 3.5fold higher than wild-type value); Pseudomonas sp. SY-77-1 [Sio 2003]
- F375I (turnover number is 5fold lower than wild-type value, KM-value is 2.1fold higher than wild-type value, turnover number is 6fold lower than wild-type value, KM-value is 3.2fold higher than wild-type value); Pseudomonas sp. SY-77-1 [Sio 2003]
- F375K (turnover number is 13.6fold lower than wild-type value, KM-value is 2.2fold higher than wild-type value, turnover number is 1.8fold lower than wild-type value, KM-value is 22.6fold higher than wild-type value); Pseudomonas sp. SY-77-1 [Sio 2003]
- F375L (1.5fold increase in turnover number for adipyl-7-aminodesacetoxycephalosporanic acid, 1.2fold decrease in KM-value for adipyl-7-aminodesacetoxycephalosporanic acid, 3.9fold decrease in turnover number for glutaryl-7-aminocephalosporanic acid, 8.2fold increase in Km-value for glutaryl-7-aminocephalosporanic acid as compared to wild-type enzyme. Improved activity ratio for adipyl-7-aminodesacetoxycephalosporanic acid to glutaryl-7-aminocephalosporanic acid of the mutant enzyme is a consequence of a decreased catalytic efficiency towards glutaryl-7-aminocephalosporanic acid); Pseudomonas sp. [Otten 2002]
- F375L (decreased activity compared to the wild type enzyme); Pseudomonas sp. [Otten 2007]
- F375L (turnover number is 1.4fold higher than wild-type value, KM-value is 1.4fold lower than wild-type value, turnover number is 3.6fold lower than wild-type value, KM-value is 8.4fold higher than wild-type value); Pseudomonas sp. SY-77-1 [Sio 2003]
- F375M (decreased activity compared to the wild type enzyme); Pseudomonas sp. [Otten 2007]
- F375M (turnover number is 1.3fold higher than wild-type value, KM-value is 1.5fold lower than wild-type value, turnover number is 2fold lower than wild-type value, KM-value is 5.5fold higher than wild-type value); Pseudomonas sp. SY-77-1 [Sio 2003]
- F375N (turnover number is 1.8fold higher than wild-type value, KM-value is 1.2fold lower than wild-type value, turnover number is 2fold lower than wild-type value, KM-value is 5.8fold higher than wild-type value); Pseudomonas sp. SY-77-1 [Sio 2003]
- F375Q (turnover number is 1.4fold higher than wild-type value, KM-value is 2.1fold higher than wild-type value, turnover number is 5fold lower than wild-type value, KM-value is 22.6fold higher than wild-type value); Pseudomonas sp. SY-77-1 [Sio 2003]
- F375R (turnover number is 27.2fold lower than wild-type value, KM-value is 10fold higher than wild-type value, turnover number is 19fold lower than wild-type value, KM-value is 19fold higher than wild-type value); Pseudomonas sp. SY-77-1 [Sio 2003]
- F375S (turnover number is 4.5fold lower than wild-type value, KM-value is nearly identical to wild-type value, turnover number is 1.3fold lower than wild-type value, KM-value is 2.3fold higher than wild-type value); Pseudomonas sp. SY-77-1 [Sio 2003]
- F375T (turnover number is 2fold lower than wild-type value, KM-value is 1.1fold lower than wild-type value, turnover number is 2.2fold lower than wild-type value, KM-value is 2.9fold higher than wild-type value); Pseudomonas sp. SY-77-1 [Sio 2003]
- F375V (turnover number is 5.4fold lower than wild-type value, KM-value is 1.4fold higher than wild-type value, turnover number is 3.9fold lower than wild-type value, KM-value is 3.2fold higher than wild-type value); Pseudomonas sp. SY-77-1 [Sio 2003]
- F375W (turnover number is 18.8fold lower than wild-type value, KM-value is 1.5fold higher than wild-type value, turnover number is 8.5fold lower than wild-type value, KM-value is 25.8fold higher than wild-type value); Pseudomonas sp. SY-77-1 [Sio 2003]
- F375Y (turnover number is 1.14fold lower than wild-type value, KM-value is 2.4fold lower than wild-type value, turnover number is 1.1fold lower than wild-type value, KM-value is 2.6fold higher than wild-type value); Pseudomonas sp. SY-77-1 [Sio 2003]
- F58betaN/H70betaS/I176betaT (site-directed mutagenesis, mutation of wild-type variant M31betaF, comparison of substrate binding structures and abilities with the wild-type, molecular dynamics simulations and modeling, overview); Pseudomonas sp. N176 [Ferrario 2019]
- G160A (the mutant performs the second autocleavage more slowly than the wild type enzyme); Pseudomonas sp. [Yin 2011]
- G160L (the mutant performs the second autocleavage more slowly than the wild type enzyme); Pseudomonas sp. [Yin 2011]
- H23D (the ratio of turnover number to Km-value of the beta-subunit mutant enzyme is 9.7fold lower than to the wild-type ratio); Pseudomonas sp. 130 [Mao 2004]
- H23Q (the ratio of turnover number to Km-value of the beta-subunit mutant enzyme is 4.3fold lower than the wild-type ratio); Pseudomonas sp. 130 [Mao 2004]
- H296A (site-directed mutagenesis, the mutant shows highly decreased activity compared to the wild-type enzyme); Pseudomonas sp. [Wang 2012]
- H296F (Vmax/Km for cephalosporin C is 6fold lower than wild-type value, Vmax/Km for glutaryl-7-amino cephalosporanic acid is 50.3fold lower than wild-type value); Pseudomonas sp. [Pollegioni 2005]
- H296N (Vmax/Km for cephalosporin C is 1.2fold lower than wild-type value, Vmax/Km for glutaryl-7-amino cephalosporanic acid is fold lower than wild-type value); Pseudomonas sp. [Pollegioni 2005]
- H296S (Vmax/Km for cephalosporin C is 1.7fold higher than wild-type value, Vmax/Km for glutaryl-7-amino cephalosporanic acid is 10.1fold lower than wild-type value); Pseudomonas sp. [Pollegioni 2005]
- H296S/H309S (Vmax/Km for cephalosporin C is 4fold higher than wild-type value, Vmax/Km for glutaryl-7-amino cephalosporanic acid is 21.6fold lower than wild-type value); Pseudomonas sp. [Pollegioni 2005]
- H296S/H309S (the mutant also shows activity with cephalosporin C (3fold increase compared to the wild type enzyme)); Pseudomonas sp. [Rosini 2012]
- H296S/H417M (Vmax/Km for cephalosporin C is 2fold lower than wild-type value, Vmax/Km for glutaryl-7-amino cephalosporanic acid is 151fold lower than wild-type value); Pseudomonas sp. [Pollegioni 2005]
- H296T (Vmax/Km for cephalosporin C is 1.5fold lower than wild-type value, Vmax/Km for glutaryl-7-amino cephalosporanic acid is 5.2fold lower than wild-type value); Pseudomonas sp. [Pollegioni 2005]
- H309A (no hydrolysis of glutaryl-7-aminocephalosporanic acid); Brevibacillus laterosporus [Yau 2006]
- H309A (site-directed mutagenesis); Pseudomonas sp. [Wang 2012]
- H309L (site-directed mutagenesis, the mutant shows unaltered activity compared to the wild-type enzyme); Pseudomonas sp. [Wang 2012]
- H309S (Vmax/Km for cephalosporin C is 1.5fold higher than wild-type value, Vmax/Km for glutaryl-7-amino cephalosporanic acid is 8.9fold lower than wild-type value); Pseudomonas sp. [Pollegioni 2005]
- H309S (site-directed mutagenesis, the mutant shows slightly decreased activity compared to the wild-type enzyme); Pseudomonas sp. [Wang 2012]
- H309V (site-directed mutagenesis, the mutant shows 11.1% decreased activity compared to the wild-type enzyme); Pseudomonas sp. [Wang 2012]
- H309V (the mutant exhibits 88.9% activity with cephalosporin C compared to the wild type enzyme); Pseudomonas sp. [Wang 2012]
- H309Y (Vmax/Km for cephalosporin C is 1.5fold lower than wild-type value, Vmax/Km for glutaryl-7-amino cephalosporanic acid is 16.8fold lower than wild-type value); Pseudomonas sp. [Pollegioni 2005]
- H417Y (Vmax/Km for cephalosporin C is more than 6fold lower than wild-type value, Vmax/Km for glutaryl-7-amino cephalosporanic acid is 4.4fold lower than wild-type value); Pseudomonas sp. [Pollegioni 2005]
- H57betaS/H70betaS (naturally occuring mutations, the two mutations increase the activity by fourfold. Structure-activity modelling using wild-type and mutant enzymes, overview. Design of N176 cephalosporin acylase at active site and structure model of predicted mutation V68betaA); Pseudomonas sp. N176 [Tian 2017]
- H57betaS/H70betaS (site-directed mutagenesis, interest in designing a single step enzymatic conversion of cephalosporin C to (7R)-7-aminocephalosporanate catalyzed by a true cephalosporin C acylase, the engineered mutant displays enhanced catalytic efficiency on cephalosporin C over glutaryl-7-aminocephalosporanic acid compared to the wild-type enzyme. The nucleophilic catalytic serine residue, Ser1beta, is situated at the base of the active site cavity); Pseudomonas sp. [Golden 2013]
- H57betaS/H70betaS (site-directed mutagenesis, the engineered mutant shows increased Vmax on cephalosporin C compared to the wild-type enzyme); Pseudomonas sp. [Conti 2014]
- H57betaS/H70betaS (site-directed mutagenesis, the mutant enzyme shows increased activity on cephalosporin compared to the wild-type enzyme); Pseudomonas sp. N176 [Conti 2015]
- H57betaS/H70betaS/A215alphaY (site-directed mutagenesis, the engineered mutant shows increased Vmax on cephalosporin C compared to the wild-type enzyme); Pseudomonas sp. [Conti 2014]
- H57betaS/H70betaS/F58betaD (random mutagenesis of mutant H57betaS/H70betaS, the mutant shows altered substrate specificity compared to the wild-type enzyme); Pseudomonas sp. [Conti 2014]
- H57betaS/H70betaS/F58betaI (random mutagenesis of mutant H57betaS/H70betaS, the mutant shows altered substrate specificity compared to the wild-type enzyme); Pseudomonas sp. [Conti 2014]
- H57betaS/H70betaS/F72betaR (random mutagenesis of mutant H57betaS/H70betaS, the mutant shows altered substrate specificity compared to the wild-type enzyme); Pseudomonas sp. [Conti 2014]
- H57betaS/H70betaS/F72betaR (site-directed mutagenesis, the mutant enzyme shows increased activity on cephalosporin compared to the wild-type enzyme, this mutant is the most active acylase on glutaryl-7-aminocephalosporanic acid); Pseudomonas sp. N176 [Conti 2015]
- H57betaS/H70betaS/I176betaK (random mutagenesis of mutant H57betaS/H70betaS, the mutant shows altered substrate specificity compared to the wild-type enzyme); Pseudomonas sp. [Conti 2014]
- H57betaS/H70betaS/I176betaQ (random mutagenesis of mutant H57betaS/H70betaS, the mutant shows altered substrate specificity compared to the wild-type enzyme); Pseudomonas sp. [Conti 2014]
- H57betaS/H70betaS/I176betaT (random mutagenesis of mutant H57betaS/H70betaS, the mutant shows altered substrate specificity compared to the wild-type enzyme); Pseudomonas sp. [Conti 2014]
- H57betaS/H70betaS/L154betaY (random mutagenesis of mutant H57betaS/H70betaS, the mutant shows altered substrate specificity compared to the wild-type enzyme); Pseudomonas sp. [Conti 2014]
- H57betaS/H70betaS/L154betaY (site-directed mutagenesis, interest in designing a single step enzymatic conversion of cephalosporin C to (7R)-7-aminocephalosporanate catalyzed by a true cephalosporin C acylase, the engineered mutant displays highly enhanced catalytic efficiency, with a 11000fold increase in specificity constant for CephC versus glutaryl-7-amino cephalosporanic acid, on cephalosporin C over glutaryl-7-aminocephalosporanic acid compared to the wild-type enzyme under conditions resembling those used at industrial level because of its high kinetic efficiency and the absence of substrate or product inhibition effects); Pseudomonas sp. [Conti 2014]
- H57betaS/H70betaS/L154betaY (site-directed mutagenesis, the mutant enzyme shows increased activity on cephalosporin compared to the wild-type enzyme); Pseudomonas sp. N176 [Conti 2015]
- H57betaS/H70betaS/L154betaY/M165alphaS (site-directed mutagenesis, the engineered mutant shows increased Vmax on cephalosporin C compared to the wild-type enzyme); Pseudomonas sp. [Conti 2014]
- H57betaS/H70betaS/L175betaT (random mutagenesis of mutant H57betaS/H70betaS, the mutant shows altered substrate specificity compared to the wild-type enzyme); Pseudomonas sp. [Conti 2014]
- H57betaS/H70betaS/M165alphaS (site-directed mutagenesis, the engineered mutant shows increased Vmax on cephalosporin C compared to the wild-type enzyme); Pseudomonas sp. [Conti 2014]
- H57betaS/H70betaS/M165alphaS/I176betaS (site-directed mutagenesis, the engineered mutant shows increased Vmax on cephalosporin C compared to the wild-type enzyme); Pseudomonas sp. [Conti 2014]
- H57betaS/H70betaS/R24betaP (random mutagenesis of mutant H57betaS/H70betaS, the mutant shows altered substrate specificity compared to the wild-type enzyme); Pseudomonas sp. [Conti 2014]
- H57betaS/H70betaS/V25betaR (random mutagenesis of mutant H57betaS/H70betaS, the mutant shows altered substrate specificity compared to the wild-type enzyme); Pseudomonas sp. [Conti 2014]
- I44V/E49stop/D416Y/H417Y (Vmax/Km for cephalosporin C is more than 6fold lower than wild-type value, Vmax/Km for glutaryl-7-amino cephalosporanic acid is more than 1510fold lower than wild-type value); Pseudomonas sp. [Pollegioni 2005]
- K100Q (81% of wild-type activity with glutaryl-7-aminocephalosporanic acid as substrate, 106% of wild-type activity with cephalosporin C as substrate); Pseudomonas sp. [Ishii 1995]
- K114Q (86% of wild-type activity with glutaryl-7-aminocephalosporanic acid as substrate, 101% of wild-type activity with cephalosporin C as substrate); Pseudomonas sp. [Ishii 1995]
- K170Q (130% of wild-type activity with glutaryl-7-aminocephalosporanic acid as substrate, 95.6% of wild-type activity with cephalosporin C as substrate); Pseudomonas sp. [Ishii 1995]
- K187Q (113% of wild-type activity with glutaryl-7-aminocephalosporanic acid as substrate, 91.1% of wild-type activity with cephalosporin C as substrate); Pseudomonas sp. [Ishii 1995]
- K198betaA (beta-subunit mutant enzyme, KM-value is 1.04fold higher than the wild-type value, turnover-number is 1.1fold lower than the wild-type value. Half-life at 37°C is 107.5 h compared to 68.1 h for wild-type enzyme. Optimal pH is pH 8.0 compared to pH 7.0 for wild-type enzyme. Mutant enzyme shows higher stability at alkaline pH than wild-type enzyme); Pseudomonas sp. [Zhang 2005]
- K255Q (107% of wild-type activity with glutaryl-7-aminocephalosporanic acid as substrate, 97% of wild-type activity with cephalosporin C as substrate); Pseudomonas sp. [Ishii 1995]
- K301Q (101% of wild-type activity with glutaryl-7-aminocephalosporanic acid as substrate); Pseudomonas sp. [Ishii 1995]
- K44Q (102% of wild-type activity with glutaryl-7-aminocephalosporanic acid as substrate, 111% of wild-type activity with cephalosporin C as substrate); Pseudomonas sp. [Ishii 1995]
- K507Q (102% of wild-type activity with glutaryl-7-aminocephalosporanic acid as substrate, 113.9% of wild-type activity with cephalosporin C as substrate); Pseudomonas sp. [Ishii 1995]
- K629Q (94.2% of wild-type activity with glutaryl-7-aminocephalosporanic acid as substrate); Pseudomonas sp. [Ishii 1995]
- K73Q (46.9% of wild-type activity with glutaryl-7-aminocephalosporanic acid as substrate, 47% of wild-type activity with cephalosporin C as substrate); Pseudomonas sp. [Ishii 1995]
- L154betaF (site-directed mutagenesis, mutant M4, mutation within the hydrophobic core regions of the alphabetabetaalpha structural motif); Pseudomonas sp. SE83 [Xu 2018]
- L154betaF (site-directed mutagenesis, mutant M8, the mutant displays improved stability and activity compared to the wild-type); Pseudomonas sp. N176 [Tian 2017]
- L154betaF/L180betaF (site-directed mutagenesis, mutant M10, the mutant displays improved stability and activity compared to the wild-type); Pseudomonas sp. N176 [Tian 2017]
- L154betaF/Y167betaF/L180betaF (site-directed mutagenesis, the mutant displays improved stability and activity compared to the wild-type); Pseudomonas sp. N176 [Tian 2017]
- L180betaF (site-directed mutagenesis, mutant M5, mutation within the hydrophobic core regions of the alphabetabetaalpha structural motif); Pseudomonas sp. SE83 [Xu 2018]
- L180betaF (site-directed mutagenesis, mutant M9, the mutant displays improved stability and activity compared to the wild-type); Pseudomonas sp. N176 [Tian 2017]
- L24F (beta-subunit mutant, no activity with glutaryl-7-aminocephalosporanic acid, activity with cephalosporin C is 25.9% of the wild-type activity); Brevundimonas diminuta [Oh 2003]
- L24G (beta-subunit mutant, activity with glutaryl-7-aminocephalosporanic acid is 27% of the wild-type activity, no activity with cephalosporin C); Brevundimonas diminuta [Oh 2003]
- L24K (beta-subunit mutant, activity with glutaryl-7-aminocephalosporanic acid is 1.1% of the wild-type activity, no activity with cephalosporin C); Brevundimonas diminuta [Oh 2003]
- L24R (beta-subunit mutant, no activity with glutaryl-7-aminocephalosporanic acid, activity with cephalosporin C is 87.7% of the wild-type activity); Brevundimonas diminuta [Oh 2003]
- L24W (beta-subunit mutant, activity with glutaryl-7-aminocephalosporanic acid is 11.3% of the wild-type activity, activity with cephalosporin C is 98.8% of wild-type activity); Brevundimonas diminuta [Oh 2003]

References:
[Yamada 1996] Yamada, H.; Ishii, Y.; Noguchi, Y.; Miura, T.; Mori, T.; Saito, Y. Protein engineering of a cephalosporin C acylase (1996), Ann. N. Y. Acad. Sci., 799, 74-81.
[Zhang 2005] Zhang, W.; Liu, Y.; Zheng, H.; Yang, S.; Jiang, W. Improving the activity and stability of GL-7-ACA acylase CA130 by site-directed mutagenesis (2005), Appl. Environ. Microbiol., 71, 5290-5296.
[Oh 2003] Oh, B.; Kim, M.; Yoon, J.; Chung, K.; Shin, Y.; Lee, D.; Kim, Y. Deacylation activity of cephalosporin acylase to cephalosporin C is improved by changing the side-chain conformations of active-site residues (2003), Biochem. Biophys. Res. Commun., 310, 19-27.
[Sio 2003] Sio, C.F.; Otten, L.G.; Cool, R.H.; Quax, W.J. Analysis of a substrate specificity switch residue of cephalosporin acylase (2003), Biochem. Biophys. Res. Commun., 312, 755-760.
[Ishii 1995] Ishii, Y.; Saito, Y.; Fujimura, T.; Sasaki, H.; Noguchi, Y.; Yamada, H.; Niwa, M.; Shimomura, K. High-level production, chemical modification and site-directed mutagenesis of a cephalosporin C acylase from Pseudomonas strain N176 (1995), Eur. J. Biochem., 230, 773-778.
[Li 1999] Li, Y.; Chen, J.; Jiang, W.; Mao, X.; Zhao, G.; Wang, E. In vivo post-translational processing and subunit reconstitution of cephalosporin acylase from Pseudomonas sp. 130 (1999), Eur. J. Biochem., 262, 713-719.
[Kim 2001b] Kim, S.; Kim, Y. Active site residues of cephalosporin acylase are critical not only for enzymatic catalysis but also for post-translational modification (2001), J. Biol. Chem., 276, 48376-48381.
[Otten 2002] Otten, L.G.; Sio, C.F.; Vrielink, J.; Cool, R.H.; Quax, W.J. Altering the substrate specificity of cephalosporin acylase by directed evolution of the beta-subunit (2002), J. Biol. Chem., 277, 42121-42127.
[Mao 2004] Mao, X.; Wang, W.; Jiang, W.; Zhao, G.P. His23beta and Glu455beta of the Pseudomonas sp. 130 glutaryl-7-amino cephalosporanic acid acylase are crucially important for efficient autoproteolysis and enzymatic catalysis (2004), Protein J., 23, 197-204.
[Yau 2006] Yau, M.H.; Wang, J.; Tsang, P.W.; Fong, W.P. J1 acylase, a glutaryl-7-aminocephalosporanic acid acylase from Bacillus laterosporus J1, is a member of the alpha/beta-hydrolase fold superfamily (2006), FEBS Lett., 580, 1465-1471.
[Pollegioni 2005] Pollegioni, L.; Lorenzi, S.; Rosini, E.; Marcone, G.L.; Molla, G.; Verga, R.; Cabri, W.; Pilone, M.S. Evolution of an acylase active on cephalosporin C (2005), Protein Sci., 14, 3064-3076.
[Otten 2007] Otten, L.G.; Sio, C.F.; Reis, C.R.; Koch, G.; Cool, R.H.; Quax, W.J. A highly active adipyl-cephalosporin acylase obtained via rational randomization (2007), FEBS J., 274, 5600-5610.
[Suzuki 2010] Suzuki, H.; Yamada, C.; Kijima, K.; Ishihara, S.; Wada, K.; Fukuyama, K.; Kumagai, H. Enhancement of glutaryl-7-aminocephalosporanic acid acylase activity of gamma-glutamyltranspeptidase of Bacillus subtilis (2010), Biotechnol. J., 5, 829-837.
[Yin 2011] Yin, J.; Deng, Z.; Zhao, G.; Huang, X. The N-terminal nucleophile serine of cephalosporin acylase executes the second autoproteolytic cleavage and acylpeptide hydrolysis (2011), J. Biol. Chem., 286, 24476-24486.
[Wang 2012] Wang, Y.; Yu, H.; Song, W.; An, M.; Zhang, J.; Luo, H.; Shen, Z. Overexpression of synthesized cephalosporin C acylase containing mutations in the substrate transport tunnel (2012), J. Biosci. Bioeng., 113, 36-41.
[Rosini 2012] Rosini, E.; Monelli, C.; Pollegioni, L.; Riva, S.; Monti, D. On the substrate preference of glutaryl acylases (2012), J. Mol. Catal. B, 76, 52-58.
[Luo 2014] Luo, H.; Zhao, H.; Chang, Y.; Wang, Q.; Yu, H.; Shen, Z. Oriented immobilization and characterization of a poly-lysine-tagged cephalosporin C acylase on glyoxyl agarose support (2014), Appl. Biochem. Biotechnol., 175, 2114-2123.
[Golden 2013] Golden, E.; Paterson, R.; Tie, W.; Anandan, A.; Flematti, G.; Molla, G.; Rosini, E.; Pollegioni, L.; Vrielink, A. Structure of a class III engineered cephalosporin acylase: Comparisons with class I acylase and implications for differences in substrate specificity and catalytic activity (2013), Biochem. J., 451, 217-226.
[Conti 2014] Conti, G.; Pollegioni, L.; Molla, G.; Rosini, E. Strategic manipulation of an industrial biocatalyst - evolution of a cephalosporin C acylase (2014), FEBS J., 281, 2443-2455.
[Tian 2017] Tian, Y.; Huang, X.; Li, Q.; Zhu, Y. Computational design of variants for cephalosporin C acylase from Pseudomonas strain N176 with improved stability and activity (2017), Appl. Microbiol. Biotechnol., 101, 621-632 .
[Wei 2015] Wei, Y.; Luo, H.; Chang, Y.; Yu, H.; Shen, Z. Reversible immobilization of cephalosporin C acylase on epoxy supports coated with polyethyleneimine (2015), Biocatal. Biotransform., 33, 250-259 .
[Luo 2017] Luo, H.; Zhu, L.; Chang, Y.; Liu, X.; Liu, Z.; Sun, H.; Li, X.; Yu, H.; Shen, Z. Microenvironmental pH changes in immobilized cephalosporin C acylase during a proton-producing reaction and regulation by a two-stage catalytic process (2017), Biores. Technol., 223, 157-165 .
[Conti 2015] Conti, G.; Pollegioni, L.; Rosini, E. One-pot conversion of cephalosporin C by using an optimized two-enzyme process (2015), Catal. Sci. Technol., 5, 1854-1863 .
[Luo 2018] Luo, H.; Han, K.; Chang, Y.; Wang, Y.; Tong, S.; Nie, Z.; Wang, X.; Wei, Y.; Yu, H.; Shen, Z. Effects of inhibitors on the catalysis and immobilization of cephalosporin C acylase (2018), Chem. Biochem. Eng. Q., 32, 125-133 .
[Xu 2018] Xu, Z.; Tian, Y.; Zhu, Y. Computational design of thermostable mutants for cephalosporin C acylase from Pseudomonas strain SE83 (2018), Comput. Chem. Eng., 116, 112-121 .
[Isogai 2015] Isogai, Y.; Nakayama, K. Alteration of substrate selection of antibiotic acylase from beta-lactam to echinocandin (2015), Protein Eng. Des. Sel., 29, 49-56 .
[Ferrario 2019] Ferrario, V.; Fischer, M.; Zhu, Y.; Pleiss, J. Modelling of substrate access and substrate binding to cephalosporin acylases (2019), Sci. Rep., 9, 12402 .